aniracetam
Homo sapiens, Comparative Toxicogenomics Database, MeSH C036466

Interactions in context:
- CES1 protein results in increased hydrolysis of aniracetam (PMID 9300133)
- CES2 protein results in increased hydrolysis of aniracetam (PMID 9300133)
